Reaction: an n-alkanal + formyl-CoA = a (R)-2-hydroxy even numbered straight chain 2,3,4-saturated fatty acyl CoA
Not balanced or not checked.
Compounds:
- an n-alkanal (MNXM726972; chebi:12834), C3H5O*, charge 0, SMILES [*]CCC=O
- formyl-CoA (MNXM738242; chebi:57376), C22H32N7O17P3S, charge -4, SMILES CC(C)(COP(=O)([O-])OP(=O)([O-])OC[C@H]1O[C@@H](N2C=NC3=C2N=CN=C3N)[C@H](O)[C@@H]1OP(=O)([O-])[O-])[C@@H](O)C(=O)NCCC(=O)NCCSC=O
- a (R)-2-hydroxy even numbered straight chain 2,3,4-saturated fatty acyl CoA (MNXM97422; metacycM:R2-2OH-Straight-Chain-234-Sat-FA-CoA), C25H37N7O18P3S*, charge -4, SMILES [*]CC[C@@H](O)C(=O)SCCNC(=O)CCNC(=O)[C@H](O)C(C)(C)COP(=O)([O-])OP(=O)([O-])OC[C@H]1O[C@@H](N2C=NC3=C2N=CN=C3N)[C@H](O)[C@@H]1OP(=O)([O-])[O-]

The same reaction in each source database:
- MetaCyc: a (R)-2-hydroxy even numbered straight chain 2,3,4-saturated fatty acyl CoA => an odd numbered straight chain 2,3,4-saturated fatty aldehyde + formyl-CoA

Names: 2-hydroxyacyl-CoA lyase
EC numbers: 4.1.2.63 (2-hydroxyacyl-CoA lyase)
Source identifiers: MetaCyc RXN66-475
MetaNetX MNXR123745
